# Clec11a
Organism: Mus musculus
Protein name: C-type lectin domain family 11 member A

Receptors in cell-cell communication lists:
Kit (Mast/stem cell growth factor receptor Kit): listed by Cain 2020, NicheNet v1, OmniPath ligrecextra, Skelly 2018
Itga10: listed by ConnectomeDB2025, LIANA mouse consensus; inferred from the human pair; PMID 30632962
Itga11 (Integrin alpha-11): listed by ConnectomeDB2025, LIANA mouse consensus; inferred from the human pair; PMID 30632962
Itgb1 (Integrin beta-1): listed by ConnectomeDB2025, LIANA mouse consensus; inferred from the human pair; PMID 30632962
Traf2 (TNF receptor-associated factor 2): listed by NicheNet v1; predicted